Candidate Homo sapiens genes, from OCR of the figure and alias matching: BDNF, HDAC2, NLRP3

Caption: Shared pathological mechanisms in tinnitus and neurodegenerative diseases. This figure summarizes five core pathological pathways (column A–E) linking tinnitus to neurodegenerative disorders. The upper part of each column lists the primary brain regions involved, the main causative insults, and the typical time scale. The lower part shows the pathological cascade leading to neuronal dysfunction. All mechanisms are discussed in the corresponding sections of the manuscript (see Section 2 for mechanisms). Neuroinflammation (A): Activated microglia trigger the NLRP3 inflammasome, releasing TNF-α, IL-1β, and IL-6. Predominant in AC, IC, and cochlea. Caused by noise or salicylate. Neurotrophic dysregulation (B): Reduced BDNF/TrkB signaling impairs CREB and synaptic resilience. Affects cochlea, dorsal CN, and AC. Causes include noise, salicylate, and BDNF Val66Met polymorphism. Synaptic dysfunction and excitotoxicity (C): Excitatory/inhibitory imbalance (↑glutamate, ↓GABA) leads to NMDAR overactivation (GluN2B), Ca2+ overload, nNOS/NO signaling, and hyperexcitability. Involves CN, IC, and AC. Triggered by noise, hearing loss, hyperacusis, and stress. Oxidative stress and mitochondrial dysfunction (D): ROS overproduction suppresses the Nrf2/ARE pathway, opens mPTP, depletes ATP, and causes apoptosis. Damages cochlea, AC, and hippocampus. Causes include noise, cisplatin, ageing, and Meniere’s disease. Epigenetic dysregulation (E): HDAC2 overactivity, BDNF promoter hypermethylation, and dysregulated miRNAs (e.g., miR-375-3p) produce durable changes. Mainly in AC and hippocampus. Induced by chronic stress and noise
Paper: Application of neurodegenerative disease treatment strategies in tinnitus: mechanisms, translation, and prospects. Jingjing Liu, et al. Front Aging Neurosci. 2026 May 29;18(NA). PMC13260063, F1
Pathway figure: Shared pathological mechanisms in tinnitus and neurodegenerative diseases
